A lipid-related gene of Macaca mulatta (LIPID MAPS Proteome Database).

Name of this entry: SLC27A1, solute carrier family 27 (fatty acid transporter), member 1 (Macaca mulatta).